Organism: Candida glabrata (strain ATCC 2001 / BCRC 20586 / JCM 3761 / NBRC 0622 / NRRL Y-65 / CBS 138) (Yeast) (Nakaseomyces glabratus)

Sub-pathway: protein N(6)-(lipoyl)lysine from octanoyl-[acyl-carrier-protein]
Step 2 of 2: Lipoyl synthase, mitochondrial, gene CAGL0I10923g, UniProt Q6FPY0, EC 2.8.1.8
  [[Fe-S] cluster scaffold protein carrying a second [4Fe-4S](2+) cluster] + N(6)-octanoyl-L-lysyl-[protein] + 2 oxidized [2Fe-2S]-[ferredoxin] + 2 S-adenosyl-L-methionine + 4 H(+) = [[Fe-S] cluster scaffold protein] + N(6)-[(R)-dihydrolipoyl]-L-lysyl-[protein] + 4 Fe(3+) + 2 hydrogen sulfide + 2 5'-deoxyadenosine + 2 L-methionine + 2 reduced [2Fe-2S]-[ferredoxin] [RHEA:16585]
  Cofactors: [4Fe-4S] cluster
  Location: Mitochondrion
  Evidence for the pathway: by sequence model

Pathway: protein lipoylation via endogenous pathway (protein modification) in Candida glabrata (strain ATCC 2001 / BCRC 20586 / JCM 3761 / NBRC 0622 / NRRL Y-65 / CBS 138) (Yeast) (Nakaseomyces glabratus).
